Organism: Chlorocebus aethiops (Green monkey) (Cercopithecus aethiops)

Member: Diacylglycerol O-acyltransferase 1, gene DGAT1, UniProt Q9GMF1, EC 2.3.1.20, 2.3.1.76
  an acyl-CoA + a 1,2-diacyl-sn-glycerol => a triacyl-sn-glycerol + CoA [RHEA:10868]
  all-trans-retinol + an acyl-CoA => an all-trans-retinyl ester + CoA [RHEA:11488]
  2-(9Z-octadecenoyl)-glycerol + (9Z)-octadecenoyl-CoA => 1,2-di-(9Z-octadecenoyl)-sn-glycerol + CoA [RHEA:37911]
  1,2-di-(9Z-octadecenoyl)-sn-glycerol + (9Z)-octadecenoyl-CoA => 1,2,3-tri-(9Z-octadecenoyl)-glycerol + CoA [RHEA:38219]
  all-trans-retinol + hexadecanoyl-CoA => all-trans-retinyl hexadecanoate + CoA [RHEA:38175]
  1-O-(9Z-octadecenyl)-glycerol + (9Z)-octadecenoyl-CoA => 1-O-(9Z-octadecyl)-3-(9Z-octadecenoyl)-glycerol + CoA [RHEA:55340]
  1-O-(9Z-octadecyl)-3-(9Z-octadecenoyl)-glycerol + (9Z)-octadecenoyl-CoA => 1-O-(9Z-octadecenyl)-2,3-di-(9Z-octadecenoyl)glycerol + CoA [RHEA:55344]
  1-(9Z-octadecenoyl)-glycerol + (9Z)-octadecenoyl-CoA => 1,2-di-(9Z-octadecenoyl)-glycerol + CoA [RHEA:37915]
  1,2-di-(9Z-octadecenoyl)-glycerol + (9Z)-octadecenoate + H(+) => 1,2,3-tri-(9Z-octadecenoyl)-glycerol + H2O [RHEA:38379]
  1-octadecanoyl-2-(5Z,8Z,11Z,14Z-eicosatetraenoyl)-sn-glycerol + (9Z)-octadecenoyl-CoA => 1-octadecanoyl-2-(5Z,8Z,11Z,14Z)-eicosatetraenoyl-3-(9Z)-octadecenoyl-sn-glycerol + CoA [RHEA:38307]
  hexadecane-1,2-diol + 2 hexadecanoyl-CoA => 1,2-O,O-dihexadecanoyl-1,2-hexadecanediol + 2 CoA [RHEA:38211]
  hexadecane-1,2-diol + hexadecanoyl-CoA => 2-hydroxyhexadecyl hexadecanoate + CoA [RHEA:38171]
  2-(9Z-octadecenoyl)-glycerol + hexadecanoyl-CoA => 1-hexadecanoyl-2-(9Z-octadecenoyl)-sn-glycerol + CoA [RHEA:38071]
  1,2-di-(9Z-octadecenoyl)-sn-glycerol + hexadecanoyl-CoA => 1,2-di-(9Z)-octadecenoyl-3-hexadecanoyl-sn-glycerol + CoA [RHEA:38163]
  hexadecan-1-ol + hexadecanoyl-CoA => hexadecyl hexadecanoate + CoA [RHEA:38167]
  13-cis-retinol + hexadecanoyl-CoA => 13-cis-retinyl hexadecanoate + CoA [RHEA:55296]
  1,3-di-(9Z-octadecenoyl)-glycerol + (9Z)-octadecenoyl-CoA => 1,2,3-tri-(9Z-octadecenoyl)-glycerol + CoA [RHEA:38435]
  2,3-di-(9Z)-octadecenoyl-sn-glycerol + (9Z)-octadecenoyl-CoA => 1,2,3-tri-(9Z-octadecenoyl)-glycerol + CoA [RHEA:38439]
  Location: Endoplasmic reticulum membrane; Multi-pass membrane protein

Pathway: glycerolipid metabolism (lipid metabolism) in Chlorocebus aethiops (Green monkey) (Cercopithecus aethiops).
